Category: Lysophospholipid (S1P) receptors
Organism: Homo sapiens
Source: GPCRdb, subfamily

Members (5):
S1PR1, S1PR2, S1PR3, S1PR4, S1PR5